Berzins2022 - Crypthecodinium cohnii medium scale model (BioModels MODEL2112300001): Styrene degradation
Organism: Crypthecodinium cohnii
1 reaction.

1. Fumarylacetoacetase (FUMAC), EC 3.7.1.2
   Acetoacetate + Fumarate ⇌ H2O + 4-Fumarylacetoacetate  (mitochondrion)
   Note: Included by getKEGGModelForOrganism (using HMMs)